A biochemical reaction

Equation
Glycerone phosphate + H2O <=> Glycerone + Orthophosphate

Compounds
H2O (C00001, H2O)
Orthophosphate (C00009, H3PO4)
Glycerone phosphate (C00111, C3H7O6P)
Glycerone (C00184, C3H6O3)

Substrate-product pairs
Glycerone phosphate / Glycerone (RC00017)

The reaction described above: glycerone phosphate phosphohydrolase
KEGG reaction R01010

Enzymes
alkaline phosphatase (EC 3.1.3.1)
acid phosphatase (EC 3.1.3.2)

Cross-references
RHEA: 51731
